NLRP3 Inflammasome in Myocardial Ischemia-Reperfusion Injury and Ventricular Remodeling
Role of NLRP3 Inflammasome in Myocardial Ischemia-Reperfusion Injury and Ventricular Remodeling. Shichun Shen, et al. Med Sci Monit. 2022;28:e934255-1-e934255-13. PMC8790935, F2

Potential sources and consequences of nucleotide-binding and oligomerization-like receptor pyrin domain-containing protein 3 (NLRP3) activation signaling pathway during myocardial ischemia and reperfusion (MI/R). MI/R promotes potassium efflux, which directly increases the expression of NIMA-related kinase 7 (NEK7) to form the NLRP3 complex. MI/R promotes sodium-hydron exchange and sodium-calcium exchange and sarcoplasmic reticulum and endoplasmic reticulum release calcium. Calcium overload causes mitochondrial instability and NLRP3 inflammasome activation. MI/R promotes mitochondrial dysfunction and reactive oxygen species (ROS) production. ROS activates the NLRP3 inflammasomes by regulating nuclear factor-κB, caspase-11, and thioredoxin-interacting protein. Adobe Illustrator CC 2019 (Adobe Software, San Jose, California, United States) was used for drawing.

Text mining of the figure suggests these Homo sapiens genes: NEK7, TXNIP, NLRP3, MCU, BED
